Regulon: HEL2 regulon
Species: Saccharomyces cerevisiae S288c
Database: YEASTRACT+
Systematic name: YDR266C
Product: E3 ubiquitin-protein ligase HEL2
Targets: 204 genes: 0 with DNA binding evidence, 204 with expression evidence, 0 with both
Sign: positive means that the factor raises the gene's expression

Microarray analysis - WT vs TF Deletion (indirect evidence; Reimand 2010, PMID 20385592). Strain BY4741; S288C; R1158. Condition: Standard YPD conditions Dataset ewxtracted from The Longhorn Array Database (LAD). Transcription factor gene deletion. Genes positively regulated (106):
YBR089W, OPY1, CKS1, GPX2, YPT10, TSC10, RRP7, YCR050C, PCL2, YFH1, RRP42, GCV1, HMO1, HEL2, GIC2, DXO1, SMB1, YPT31, VHR2, MYG1, CDC14, QCR6, MLC1, MCY1, YGR035C,
YGR079W, CLB1, YGR176W, PEX21, NOP19, ERG11, CRP1, RPN10, NUC1, ALB1, ASF1, NNF1, DBR1, TFA1, RPC37, HIF1, RTT109, MLO50, SHM2, GIS3, TOS4, UPS1, MSS51, CCC1, BUD8,
ILV5, REH1, LSM3, YML131W, DAT1, CAC2, TSA1, YOX1, CDC5, CCS1, ADE17, FDO1, SPT21, CLN1, RNA1, SCS7, DYN3, PRE5, RFA2, ZIM17, STB1, TOS6, RFC3, PCL1, RHO5,
YNL146W, DMA2, CYB5, OCA1, RPS7B, RHO2, YNL089C, TRM112, GRE2, YOL150C, PRE6, CSI2, TIR2, HST3, BUB3, WHI2, SGO1, CDC21, BUD21, WTM2, YOR248W, FRT1, SCP1, YPL245W, SVS1,
SSU1, SWI1, ADE1, SHP1, LAA2, HSP26

Microarray analysis - WT vs TF Deletion (indirect evidence; Reimand 2010, PMID 20385592). Strain BY4741; S288C; R1158. Condition: Standard YPD conditions Dataset ewxtracted from The Longhorn Array Database (LAD). Transcription factor gene deletion. Genes negatively regulated (98):
SSE2, FTH1, SDS24, YCL042W, GLK1, HSP30, GYP7, STP4, PST1, TPS2, YDR222W, CAB1, SIT1, HOM3, PIC2, RGI1, SPI1, LAM5, HSP12, IGD1, TPO2, YGR139W, YGR151C, RIE1, ARN2,
MUP3, VMR1, AIM17, SLT2, PCL5, PHO12, PRM5, NRE1, IRC9, YJL017W, YMR1, SRY1, SFK1, YKR032W, MET1, HSP104, FRE8, YLR108C, YPS1, YPS3, TIS11, NHA1, YLR152C, YLR177W, GSY2,
YLR297W, SEC39, ZDS2, PML39, TSL1, MSS1, RCH1, FET3, ARG7, YMR084W, YMR103C, YPK2, PGM2, GAT2, NDE1, YMR181C, GAD1, CHS1, YNR005C, ARE2, FRE4, ENB1, IZH4, SDD3, ARG1,
LDS2, PHO80, SHE4, PTP2, HRK1, TPO4, MCH5, COT1, YOR338W, FRE3, FIT2, FIT3, FRE5, YPL247C, CQD1, YPL088W, YDC1, ISM1, CIP1, FRT2, PHO11, YRO2, NET1
